Enzyme: galactose-6-phosphate isomerase
EC 5.3.1.26
Class: Isomerases > Intramolecular oxidoreductases > Interconverting aldoses and ketoses, and related compounds
Systematic name: D-galactose-6-phosphate aldose-ketose-isomerase

Reaction
D-galactose 6-phosphate = D-tagatose 6-phosphate

Reactions in KEGG
D-Galactose 6-phosphate <=> D-Tagatose 6-phosphate (R03240)

Substrates
D-galactose 6-phosphate

Products
D-tagatose 6-phosphate

Pathways
Galactose metabolism (map00052)
Metabolic pathways (map01100)

Comment
Involved in the tagatose 6-phosphate pathway of lactose catabolism in bacteria.

Orthologs
galactose-6-phosphate isomerase (lacA_B, K01819)

History
EC 5.3.1.26 created 1999

References
de Vos WM et al. Characterization of the lactose-specific enzymes of the phosphotransferase system in Lactococcus lactis. J Biol Chem 265:22554-60 (1990) PMID:2125052
van Rooijen RJ et al. Molecular cloning, characterization, and nucleotide sequence of the tagatose 6-phosphate pathway gene cluster of the lactose operon of Lactococcus lactis. J Biol Chem 266:7176-81 (1991) PMID:1901863
